CIC1 (SGD:S000001094)
Organism: Saccharomyces cerevisiae S288C
Type: Gene Ontology causal activity model

Annotated activities:
- CIC1 acts in protein catabolic process [direct assay: PMID 11500370]
- CIC1 has proteasome binding [direct assay: PMID 11500370]
- CIC1 has protein-macromolecule adaptor activity [mutant phenotype: PMID 11500370]
- CIC1 has rRNA binding; part of rRNA processing [direct assay: PMID 27643814]
- CIC1 has ribosomal large subunit binding; part of ribosomal large subunit biogenesis [direct assay: PMID 27643814]
Other statements:
- CIC1 (located in nucleolus) [direct assay: PMID 11500370]
- CIC1 (part of preribosome, large subunit precursor) [direct assay: PMID 11583614]